A KEGG ortholog group

Diseases
  Globozoospermia (H01208)
  Spermatogenic failure (H01282)

Functional classification
  KEGG Orthology (KO) > Brite Hierarchies > Protein families: signaling and cellular processes > Cilium and associated proteins
  Cilium and associated proteins > Motile cilia and associated proteins > Sperm associated proteins

Name of this ortholog: gametogenetin
KEGG ortholog K26807
Symbol: GGN

Genes in model organisms
  Homo sapiens (human): GGN
  Mus musculus (house mouse): Ggn
  Rattus norvegicus (rat): Ggn

References
  Lu B and Bishop CE. Mouse GGN1 and GGN3, two germ cell-specific proteins from the single gene Ggn, interact with mouse POG and play a role in spermatogenesis. J Biol Chem 278:16289-96 (2003) PMID:12574169
